Pathway figure: Pharmacokinetic pathway of tamoxifen and its clinical implications
Paper: Impact of Complex Genetic and Drug–Drug Interactions on Tamoxifen Metabolism and Efficacy. Ibtissam Saad, et al. J Pers Med. 2025 Nov;15(11). PMC12653777, F1

Caption: Pharmacokinetic pathway of tamoxifen and its clinical implications. After intestinal absorption mediated by transporters, tamoxifen undergoes hepatic metabolism through phase I and II drug-metabolizing enzymes, generating both active metabolites and inactive compounds destined for elimination in urine and bile. Active metabolites circulate systemically and reach their cellular targets, where they are imported by influx transporters and expelled by efflux transporters. Genetic polymorphisms and drug–drug interactions affecting drug-metabolizing enzymes or transporters can alter their function, disrupting the balance of activation, transport, and clearance, and thereby potentially modulating treatment efficacy. Sites marked with an asterisk (*) indicate points influenced by genetic polymorphisms or drug–drug interactions, which may change enzyme or transporter activity and affect tamoxifen efficacy or toxicity. The symbols ↓ and ↑ denote downregulation and upregulation, respectively. This pathway highlights potential key points that might underlie variability in treatment outcomes and, if proven clinically relevant, could guide future personalization of therapy. Created in BioRender (https://BioRender.com/p65t300, accessed on 28 February 2025)
